CDIPT (Homo sapiens): relations recorded in Recon X
These relations were computed from reaction records, so a cited paper may support only one of the underlying steps.

CDIPT catalyses a step that follows the step catalysed by AK5 [PMID 2425833, 10215863]; CDS1 [PMID 2425833, 3718705, 8110188, 9115637, 9407135]; CEPT1 [PMID 2425833]; CHPT1 [PMID 2425833]; CMPK1 [PMID 2425833, 10462544, 11912132]; CRLS1 [PMID 2425833, 10799718]; HMGCR [PMID 2425833, 9923963, 11306702]; IMPA1 [PMID 1377913, 2425833, 2906139, 8110188, 9322233, 9407135 and 1 more]; IMPA2 [PMID 1377913, 2425833, 2906139, 8110188, 9322233, 9407135 and 1 more]; PGS1 [PMID 2425833, 10799718]; PLD2 [PMID 2425833, 3135804]; RPL36A [PMID 2425833, 11923312, 12906824, 15893380]; SELENOI [PMID 2425833]; SLC2A13 [PMID 2425833, 8110188, 9407135, 11500374, 12750891]; SLC35A1 [PMID 2425833, 9010752, 9644260, 12759756]; SLC5A11 [PMID 1372904, 2425833, 7537337, 7789985, 8110188, 9407135 and 4 more]; SLC5A3 [PMID 1372904, 2425833, 7537337, 7789985, 8110188, 9407135 and 4 more]; UCK1 [PMID 2425833]; UCK2 [PMID 2425833].
CDIPT catalyses a step that precedes the step catalysed by AK5 [PMID 2425833, 10215863]; CMPK1 [PMID 2425833, 8110188, 9407135, 10462544, 11912132]; CRLS1 [PMID 2425833, 10799718]; DPM2 [PMID 2425833, 7680492, 8193350, 8407896, 8806613, 8900170 and 10 more]; FASN [PMID 1313850, 1992775, 2425833, 3085711, 7822436, 8240303 and 1 more]; HCST [PMID 2425833, 7624799, 7628435, 7713498, 8246984, 9113989 and 3 more]; HMGCR [PMID 2425833, 9923963, 11306702]; MIOX [PMID 2425833, 15504367]; NT5C3A [PMID 2425833, 11795870]; PGS1 [PMID 2425833, 10799718]; PI4K2A [PMID 164238, 2425833, 8110188, 8662589, 9407135, 11279162 and 1 more]; PI4KB [PMID 164238, 2425833, 8110188, 8662589, 9148941, 9407135 and 1 more]; PIGA [PMID 2425833, 7680492, 8110188, 8193350, 8407896, 8806613 and 11 more]; PIGC [PMID 2425833, 7680492, 8110188, 8193350, 8407896, 8806613 and 11 more]; PIGH [PMID 2425833, 7680492, 8110188, 8193350, 8407896, 8806613 and 11 more]; PIGP [PMID 2425833, 7680492, 8110188, 8193350, 8407896, 8806613 and 11 more]; PIGQ [PMID 2425833, 7680492, 8110188, 8193350, 8407896, 8806613 and 11 more]; PIK3C2A [PMID 2425833, 7624799, 7628435, 7713498, 8246984, 9113989 and 3 more]; PIK3C2B [PMID 2425833, 7624799, 7628435, 7713498, 8246984, 9113989 and 3 more]; PIK3C2G [PMID 2425833, 7624799, 7628435, 7713498, 8246984, 9113989 and 3 more]; PIK3C3 [PMID 2425833, 7624799, 7628435, 7713498, 8110188, 8246984 and 12 more]; PIK3CA [PMID 2425833, 7624799, 7628435, 7713498, 8246984, 9113989 and 3 more]; PIK3CB [PMID 2425833, 7624799, 7628435, 7713498, 8246984, 9113989 and 3 more]; PIK3CD [PMID 2425833, 7624799, 7628435, 7713498, 8246984, 9113989 and 3 more]; PIK3CG [PMID 2425833, 7624799, 7628435, 7713498, 8110188, 8246984 and 5 more].
CDIPT catalyses a step that precedes the step catalysed by PIK3R1 [PMID 2425833, 7624799, 7628435, 7713498, 8246984, 9113989 and 3 more]; PIK3R2 [PMID 2425833, 7624799, 7628435, 7713498, 8246984, 9113989 and 3 more]; PIK3R3 [PMID 2425833, 7624799, 7628435, 7713498, 8246984, 9113989 and 3 more]; PIK3R5 [PMID 2425833, 7624799, 7628435, 7713498, 8246984, 9113989 and 3 more]; PIP5K1A [PMID 2425833, 9660759, 10358929]; PIP5K1B [PMID 2425833, 9660759, 10358929]; PIP5K1C [PMID 2425833, 9660759, 10358929]; PLCB3 [PMID 1644792, 2167438, 2425833, 7607669, 7612006, 7633416 and 17 more]; PLCB4 [PMID 1644792, 2167438, 2425833, 7607669, 7612006, 7633416 and 17 more]; PLCD1 [PMID 1644792, 2167438, 2425833, 7607669, 7612006, 7633416 and 17 more]; PLCD3 [PMID 1644792, 2167438, 2425833, 7607669, 7612006, 7633416 and 17 more]; PLCD4 [PMID 1644792, 2167438, 2425833, 7607669, 7612006, 7633416 and 17 more]; PLCE1 [PMID 1644792, 2167438, 2425833, 7607669, 7612006, 7633416 and 17 more]; PLCG1 [PMID 1644792, 2167438, 2425833, 7607669, 7612006, 7633416 and 17 more]; PLCG2 [PMID 1644792, 2167438, 2425833, 7607669, 7612006, 7633416 and 17 more]; PLCH1 [PMID 1644792, 2167438, 2425833, 7607669, 7612006, 7633416 and 17 more]; PLCH2 [PMID 1644792, 2167438, 2425833, 7607669, 7612006, 7633416 and 17 more]; PLCL1 [PMID 1644792, 2167438, 2425833, 7607669, 7612006, 7633416 and 17 more]; PLCXD2 [PMID 1644792, 2167438, 2425833, 7607669, 7612006, 7633416 and 17 more]; PLCZ1 [PMID 1644792, 2167438, 2425833, 7607669, 7612006, 7633416 and 17 more]; PLD2 [PMID 2425833, 3135804]; SLC2A13 [PMID 2425833, 11500374, 12750891]; SLC35A1 [PMID 2425833, 9010752, 9644260, 12759756]; SLC5A11 [PMID 1372904, 2425833, 7537337, 7789985, 12039040, 12133831 and 2 more]; SLC5A3 [PMID 1372904, 2425833, 7537337, 7789985, 12039040, 12133831 and 2 more].
CDIPT controls consumption of 1-phosphatidyl-1D-myo-inositol(1-) [PMID 2425833]; CDP-diacylglycerol(2-) [PMID 2425833, 9407135]; cytidine 5'-monophosphate(2-) [PMID 2425833]; myo-inositol [PMID 2425833, 8110188, 9407135].
CDIPT controls production of 1-phosphatidyl-1D-myo-inositol(1-) [PMID 2425833, 9407135]; CDP-diacylglycerol(2-) [PMID 2425833]; cytidine 5'-monophosphate(2-) [PMID 2425833, 8110188, 9407135]; myo-inositol [PMID 2425833].